# TSC2
Organism: Homo sapiens
Identifier: P49815
Protein name: Tuberin

Regulation collected from pathway and interaction resources:
- AKT1 (RAC-alpha serine/threonine-protein kinase) inhibits TSC2 [ACSN, ELM, HPRD, HPRD-phos, InnateDB, Kinexus, NCI-PID, NetworKIN, PhosphoPoint, PhosphoSite, Reactome, SIGNOR, SPIKE, Wang, dbPTM, iPTMnet, phosphoELM; PMID 10722653, 10949026, 11715018, 11756412, 11923280, 12150915, 12172553, 15169778, 15808505, 16697215, 17052453, 17680028, 18372248, 18570873, 18636226, 20138985, 20214616, 20398329, 20832730, 9812896, 18466115, 12438239, 15342917, 16636147, 18707149, 19664994, 18411301, 12364343, 17570479, 12271141, 16702951, 16873412, 17018601, 17597835, 18283331, 20028854, 20169078, 20837138, 21177249, 21666717, 21893193, 24590173, 26844273, 27451907, 29042482, 32308763, 12820960, 17386266, 15661536, 16288292, 19690332]
- TSC1 (Hamartin) activates TSC2 [BioGRID, HINT, HPRD, InnateDB, IntAct, Lit-BM-17, REACH, SPIKE, Wang; PMID 10807585, 10915759, 11175345, 11741832, 15340059, 15963462, 16424383, 16464865, 21134130, 11741833, 12176984, 14551205, 14651849, 15851026, 15851513, 17077083, 17693255, 18411301, 20412061, 25263562, 33436626, 9580671, 9809973, 10585443, 11290735, 12511557, 12869586, 15342917, 17658474, 12167664, 16339216, 16636147, 20166753, 27557496]
- RPS6KA1 (Ribosomal protein S6 kinase alpha-1) inhibits TSC2 [ACSN, BioGRID, HINT, HPRD, HPRD-phos, NCI-PID, PhosphoPoint, PhosphoSite, REACH, RLIMS-P, SIGNOR, SPIKE, Sparser, Wang, dbPTM, iPTMnet, phosphoELM; PMID 15342917, 15757502, 20068231, 15963462, 28289099, 15851026, 20045011, 22408430, 22980037, 26844273, 29351204, 29949919, 31756944, 32854217, 35096832, 16244323, 17081983, 19690332]
- PRKAA1 (5'-AMP-activated protein kinase catalytic subunit alpha-1) activates TSC2 [ACSN, BioGRID, HINT, PhosphoSite, SIGNOR, Sparser, Wang; PMID 14651849, 18692468, 19339977, 15261145, 28059666, 20363874, 28591720, 33271062, 30388025, 35096832, 31235817]
- GSK3B (Glycogen synthase kinase-3 beta) activates TSC2 [ACSN, BioGRID, HPRD, InnateDB, NCI-PID, REACH, SIGNOR, Sparser, Wang; PMID 16959574, 12511557, 15972957, 22732551, 22980037, 23265840, 24795562]
- MAPK3 (Mitogen-activated protein kinase 3) inhibits TSC2 [ACSN, BEL-Large-Corpus, HPRD, NCI-PID, PhosphoSite, SIGNOR, SPIKE, Wang, iPTMnet, phosphoELM; PMID 15851026, 15342917, 18794886, 19188143, 16244323]
- PRKAA2 (5'-AMP-activated protein kinase catalytic subunit alpha-2) activates TSC2 [ACSN, REACH, SIGNOR, Wang, dbPTM, iPTMnet; PMID 14651849, 18692468, 19339977, 16959574, 30250195]
- AKT2 (RAC-beta serine/threonine-protein kinase) inhibits TSC2 [ACSN, HPRD, PhosphoPoint, Reactome, SIGNOR, Wang, iPTMnet; PMID 12150915, 12172553, 12167664, 19188143]
- MAPKAPK2 (MAP kinase-activated protein kinase 2) inhibits (majority of sources) or activates TSC2 [HPRD, PhosphoPoint, PhosphoSite, REACH, SIGNOR, SPIKE, Sparser, Wang, iPTMnet, phosphoELM; PMID 12582162, 26844254, 26844273, 18075516]
- PIM2 (Serine/threonine-protein kinase pim-2) acts on TSC2 [REACH, RLIMS-P, Sparser, iPTMnet; PMID 23818547, 25749412, 26064888, 29985480]
- PRKAG2 (5'-AMP-activated protein kinase subunit gamma-2) acts on TSC2 [ACSN, SIGNOR; PMID 14651849, 18692468, 19339977, 16959574]
- AKT3 (RAC-gamma serine/threonine-protein kinase) inhibits TSC2 [ACSN, HPRD, KEGG, PhosphoPoint, Reactome, Wang; PMID 12150915, 12172553, 12167664]
- GSK3A (Glycogen synthase kinase-3 alpha) activates TSC2 [SIGNOR, SignaLink3; PMID 16959574, 20226003, 23331499]
- MAPK1 (Mitogen-activated protein kinase 1) inhibits TSC2 [ACSN, BEL-Large-Corpus, HPRD, HPRD-phos, InnateDB, NCI-PID, PhosphoNetworks, PhosphoPoint, PhosphoSite, SIGNOR, Wang, iPTMnet, phosphoELM; PMID 15851026, 15342917, 18794886]
- MYCBP2 (E3 ubiquitin-protein ligase MYCBP2) inhibits TSC2 [HINT, InnateDB, SIGNOR; PMID 14559897, 19000755, 18308511]
- PRKAB1 (5'-AMP-activated protein kinase subunit beta-1) activates TSC2 [ACSN, Wang, dbPTM; PMID 14651849, 18692468, 19339977]
- RPS6KA3 (Ribosomal protein S6 kinase alpha-3) inhibits TSC2 [ACSN, HPRD, NetworKIN, PhosphoPoint, PhosphoSite, SPIKE, Wang, iPTMnet, phosphoELM; PMID 15342917, 17570479, 16244323]
- CCND1 (G1/S-specific cyclin-D1) acts on TSC2 [HPRD, Sparser; PMID 16357142, 32937140]
- DAPK1 (Death-associated protein kinase 1) inhibits (majority of sources) or activates TSC2 [ACSN, HINT, InnateDB, SPIKE, Wang; PMID 18974095, 21134130]
- DDIT4 (DNA damage-inducible transcript 4 protein) activates (majority of sources) or inhibits TSC2 [ACSN, SIGNOR; PMID 18198340, 21460850]
- MTOR (Serine/threonine-protein kinase mTOR) acts on TSC2 [InnateDB, REACH; PMID 18411301, 34219792]
- NEK1 (Serine/threonine-protein kinase Nek1) acts on TSC2 [HPRD, InnateDB, PhosphoPoint, SPIKE; PMID 14690447, 17145710]
- PRKAA1+PRKAA2+PRKAB1+PRKAB2+PRKAG1+PRKAG2+PRKAG3 complex activates TSC2 [SIGNOR, SPIKE; PMID 16959574, 15231735]
- ROCK1 (Rho-associated protein kinase 1) acts on TSC2 [REACH, RLIMS-P, Sparser, iPTMnet; PMID 21561859, 28700668]
- SGK3 (Serine/threonine-protein kinase Sgk3) activates TSC2 [RLIMS-P, SIGNOR; PMID 27481935, 34911733]
- TP53 (Cellular tumor antigen p53) activates TSC2 [ACSN, SPIKE, Wang; PMID 17409411, 18431400]
- UBE3A (Ubiquitin-protein ligase E3A) inhibits (majority of sources) or activates TSC2 [BioGRID, HINT, SIGNOR, Wang; PMID 15175323, 18298802]
- BRSK2 (Serine/threonine-protein kinase BRSK2) acts on TSC2 [PhosphoSite, REACH, Sparser; PMID 28591720]
- CCND1+CDK4 complex activates TSC2 [SIGNOR; PMID 32294430]
- CCND1+CDK6 complex activates TSC2 [SIGNOR; PMID 32294430]
- CDK6 (Cyclin-dependent kinase 6) acts on TSC2 [PhosphoSite; PMID 32294430]
- CHUK (Inhibitor of nuclear factor kappa-B kinase subunit alpha) inhibits TSC2 [SIGNOR; PMID 18490760]
- CUL4A (Cullin-4A) activates TSC2 [InnateDB, Wang; PMID 18381890]
- FBXW5 (F-box/WD repeat-containing protein 5) activates TSC2 [HPRD, Wang; PMID 18381890]
- PRKCD (Protein kinase C delta type) inhibits TSC2 [PhosphoSite, SIGNOR; PMID 30684133]
- RPS6KA2 (Ribosomal protein S6 kinase alpha-2) inhibits TSC2 [ACSN, HPRD, PhosphoPoint, PhosphoSite, Wang, phosphoELM; PMID 15342917]
- RPS6KA4 (Ribosomal protein S6 kinase alpha-4) acts on TSC2 [ACSN, HPRD, PhosphoSite, phosphoELM; PMID 15342917]
- RPS6KA5 (Ribosomal protein S6 kinase alpha-5) acts on TSC2 [ACSN, HPRD, PhosphoSite, phosphoELM; PMID 15342917]
- RPS6KA6 (Ribosomal protein S6 kinase alpha-6) inhibits TSC2 [ACSN, HPRD, PhosphoSite, Wang, phosphoELM; PMID 15342917]
- SGK1 (Serine/threonine-protein kinase Sgk1) inhibits TSC2 [Lit-BM-17, PhosphoSite, SIGNOR; PMID 27451907]
- Signalling regulators without a cited paper, each acts on TSC2: CDK4 [PhosphoSite]; PDK1, RSKR [HPRD, PhosphoSite, phosphoELM]
- Signalling regulators without a cited paper, each activates TSC2: MAPK11, MAPK14, RPS6KB1 [Wang]
- Signalling regulators without a cited paper, each inhibits TSC2: MAX, MYC [Wang]
- AR (Androgen receptor) represses transcription of TSC2 [HTRIdb, TRRUST, DoRothEA confidence D; PMID 21036700, 20610535]
- MYC (Myc proto-oncogene protein) induces transcription of TSC2 [DoRothEA-A, ExTRI, HTRI, HTRIdb, RegNetwork, TRED, DoRothEA confidence A; PMID 12695333, 18056446]
- TP53 (Cellular tumor antigen p53) regulates transcription of TSC2 [DoRothEA-reviews, KEGG, DoRothEA confidence A; PMID 18431400]
- Small molecules without a cited paper, each acts on TSC2: 15951529, 216239, 5284616, 5394, 56649450, 60838, 6442177, 6918289 [CancerDrugsDB]
- Phosphorylation at Ser540 by MAPK1 [HPRD, KEA, PhosphoSite, SIGNOR, phosphoELM; PMID 15851026]; MAPK3 [SIGNOR; PMID 15851026]
- Phosphorylation at Ser664 by MAPK1 [BEL-Large-Corpus, HPRD, KEA, NCI-PID, PhosphoNetworks, PhosphoSite, SIGNOR, phosphoELM; PMID 15851026, 18794886]; MAPK3 [BEL-Large-Corpus, HPRD, NCI-PID, PhosphoSite, SIGNOR, phosphoELM; PMID 15851026, 18794886]
- Phosphorylation at Ser932 by PRKCD [PhosphoSite, SIGNOR; PMID 30684133]
- Phosphorylation at Ser939 by AKT1 [HPRD, KEA, NCI-PID, PhosphoSite, Reactome, SIGNOR, dbPTM, phosphoELM; PMID 12438239, 15342917, 16636147, 18707149, 12150915, 17570479, 12172553, 12820960, 17386266]; AKT2 [Reactome, SIGNOR; PMID 12150915, 12172553, 19188143]; PRKCD [PhosphoSite, SIGNOR; PMID 30684133]; SGK1 [PhosphoSite]; PDK1 [HPRD, PhosphoSite, phosphoELM]
- Phosphorylation at Ser981 by AKT1 [HPRD, PhosphoSite, phosphoELM]; SGK1 [PhosphoSite]
- Phosphorylation at Ser1130 by AKT1 [KEA; PMID 12364343]; SGK1 [PhosphoSite, SIGNOR; PMID 27451907]
- Phosphorylation at Ser1132 by SGK1 [PhosphoSite, SIGNOR; PMID 27451907]
- Phosphorylation at Ser1210 by MAPKAPK2 [KEA; PMID 12582162]
- Phosphorylation at Ser1211 by MAPKAPK2 [KEA; PMID 12582162]
- Phosphorylation at Ser1217 by CCND1 [PhosphoSite, SIGNOR; PMID 32294430]; CDK6 [PhosphoSite, SIGNOR; PMID 32294430]; CDK4 [PhosphoSite, SIGNOR; PMID 32294430]
- Phosphorylation at Ser1254 by MAPKAPK2 [HPRD, KEA, PhosphoSite, REACH, SIGNOR, Sparser, phosphoELM; PMID 12582162, 26844254, 26844273]
- Phosphorylation at Thr1330 by PRKAB1 [dbPTM; PMID 14651849]; PRKAA2 [dbPTM; PMID 14651849]
- Phosphorylation at Ser1387 by PRKAB1 [PhosphoSite, REACH, SIGNOR; PMID 16959574, 30250195]; PRKAA2 [PhosphoSite, REACH, SIGNOR; PMID 16959574, 30250195]; PRKAG2 [PhosphoSite, REACH, SIGNOR; PMID 16959574, 30250195]; PRKAG1 [PhosphoSite, REACH, SIGNOR; PMID 16959574, 30250195]; PRKAG3 [PhosphoSite, REACH, SIGNOR; PMID 16959574, 30250195]; PRKAA1 [PhosphoSite, REACH, SIGNOR; PMID 16959574, 30250195]; PRKAB2 [PhosphoSite, REACH, SIGNOR; PMID 16959574, 30250195]; BRSK2 [PhosphoSite, REACH, Sparser; PMID 28591720]
- Phosphorylation at Thr1418 by AKT1 [KEA; PMID 12150915]
- Phosphorylation at Thr1419 by AKT1 [KEA; PMID 12150915]
- Phosphorylation at Ser1448 by PRKAB1 [dbPTM; PMID 14651849]; PRKAA2 [dbPTM; PMID 14651849]
- Phosphorylation at Ser1452 by CCND1 [PhosphoSite, SIGNOR; PMID 32294430]; CDK6 [PhosphoSite, SIGNOR; PMID 32294430]; CDK4 [PhosphoSite, SIGNOR; PMID 32294430]
- Phosphorylation at Thr1462 by AKT1 [HPRD, KEA, NCI-PID, PhosphoSite, Reactome, SIGNOR, dbPTM, phosphoELM; PMID 12150915, 15342917, 19664994, 17570479, 12172553, 12820960, 17386266, 19690332]; AKT2 [Reactome, SIGNOR; PMID 12150915, 12172553, 19188143]; SGK1 [PhosphoSite]; PDK1 [HPRD, PhosphoSite, phosphoELM]
- Phosphorylation at Ser1754 by RPS6KA1 [KEA; PMID 15342917]; RPS6KA3 [KEA; PMID 15342917]; RPS6KA2 [KEA; PMID 15342917]
- Phosphorylation at Ser1755 by RPS6KA1 [KEA; PMID 15342917]; RPS6KA3 [KEA; PMID 15342917]; RPS6KA2 [KEA; PMID 15342917]
- Phosphorylation at Ser1798 by RPS6KA1 [HPRD, KEA, NCI-PID, PhosphoSite, REACH, RLIMS-P, SIGNOR, Sparser, dbPTM, phosphoELM; PMID 15342917, 20068231, 15851026, 20045011, 22408430, 22980037, 26844273, 29351204, 29949919, 31756944, 35096832, 17081983, 19690332]; RPS6KA3 [HPRD, KEA, PhosphoSite, phosphoELM; PMID 15342917]; RPS6KA2 [HPRD, KEA, PhosphoSite, phosphoELM; PMID 15342917]; SGK1 [PhosphoSite]; RPS6KA5 [HPRD, PhosphoSite, phosphoELM]; RPS6KA4 [HPRD, PhosphoSite, phosphoELM]; RPS6KA6 [HPRD, PhosphoSite, phosphoELM]; RSKR [HPRD, PhosphoSite, phosphoELM]
- Binding partners, no direction known: CALM1 [InnateDB, Lit-BM-17; PMID 11811958, 15851513]; CALM2 [InnateDB, Lit-BM-17; PMID 11811958, 15851513]; CALM3 [HINT, InnateDB, Lit-BM-17; PMID 11811958, 15851513]; DVL1 [SPIKE; PMID 15972957]; ESR1 [HINT, HPRD, InnateDB; PMID 15039427, 15851513]; FOXO1 [InnateDB, SPIKE; PMID 17077083]; PAM [HPRD, Lit-BM-17; PMID 14559897]; PPP2CA [HPRD, InnateDB, SPIKE, Wang; PMID 17163575, 18487611]; SFN [HPRD, SPIKE; PMID 12364343, 12438239]; SMAD2 [HPRD, InnateDB; PMID 15066998]; TBC1D7 [HINT, InnateDB; PMID 17658474, 33436626, 33961781]; YWHAB [DOMINO, HINT, HPRD, InnateDB, IntAct, Lit-BM-17, SPIKE; PMID 12468542, 15324660, 12176984, 12364343, 12438239, 12582162, 17353931, 20169078, 24255178, 33961781, 35271311, 16636147, 17145710]; YWHAE [HINT, HPRD, InnateDB, IntAct, SPIKE; PMID 12438239, 16636147, 35271311]; YWHAG [DOMINO, HINT, HPRD, InnateDB, IntAct, SPIKE; PMID 12438239, 33961781, 35271311, 12364343]; YWHAH [HINT, HPRD, IntAct, SPIKE; PMID 12438239, 33961781, 35271311]; YWHAQ [HINT, HPRD, InnateDB, IntAct, SPIKE; PMID 12438239, 15161933, 17353931, 17470459, 33961781, 16713569]; YWHAZ [BioGRID, DOMINO, HINT, HPRD, InnateDB, IntAct, Lit-BM-17, SPIKE; PMID 22001647, 12438239, 12176984, 12468542, 15161933, 16636147, 35271311, 12364343, 20618440]

Intercellular roles and location: intracellular, plasma membrane, transmembrane, transmembrane predicted
NetPath pathways: Brain-derived neurotrophic factor (BDNF); Follicle-stimulating hormone (FSH); Tumor necrosis factor (TNF) alpha
SignaLink pathways: WNT